Ortholog: large subunit ribosomal protein L49
KEGG ortholog K17430
Symbol: MRPL49, NOF1

Pathways:
* Ribosome (map03010)

Diseases:
* Combined oxidative phosphorylation deficiency (H00891)

Functional classification:
* KEGG Orthology (KO) > Brite Hierarchies > Protein families: genetic information processing > Ribosome
* Ribosome > Ribosomal proteins > Mitochondria/ Chloroplast > Large subunit
* Ribosomal proteins [br01610.html] > Ribosomal proteins in prokaryotes and eukaryotes

Genes in model organisms:
* Homo sapiens (human): MRPL49
* Mus musculus (house mouse): Mrpl49
* Drosophila melanogaster (fruit fly): mRpL49
* Caenorhabditis elegans (nematode): mrpl-49
* Saccharomyces cerevisiae (budding yeast): IMG2
* Rattus norvegicus (rat): Mrpl49
* Danio rerio (zebrafish): mrpl49
* Schizosaccharomyces pombe (fission yeast): img2

Cross-references:
* GO: 0005762

References:
* Koc EC et al. The large subunit of the mammalian mitochondrial ribosome. Analysis of the complement of ribosomal proteins present. J Biol Chem 276:43958-69 (2001) PMID:11551941
